Category: Apicolateral cell membrane
Organism: Homo sapiens
Source: UniProt location, location

Members (4):
- EPPK1, PALM, SLC28A2, ZG16B